Caption: [2-13C,18O]-MEcPP (7b) synthesis and potential outcomes of IspG-catalyzed positional isotopic exchange in MEcPP.
Paper: IspG-Catalyzed Positional Isotopic Exchange in Methylerythritol Cyclodiphosphate of the Deoxyxylulose Phosphate Pathway: Mechanistic Implications. Youli Xiao, et al. Chembiochem. ;12(4):527-530. PMC3257810, F3
Pathway figure: [2-13C,18O]-MEcPP (7b) synthesis and potential outcomes of IspG-catalyzed positional isotopic exchange in MEcPP
